Curated chemical-gene interactions, Comparative Toxicogenomics Database
Organism: Gallus gallus

Interactions in context:
- the compound binds to and results in increased activity of VDR protein (PMID 21291553)

Compound: lithocholic acid acetate (MeSH C502354)
